Relations of Homo sapiens UBE2T in Comparative Toxicogenomics Database, through Pathway Commons
Gene-to-gene relations here were derived automatically, often by joining two papers through a shared chemical. They need not mean that one gene acts on the other.

UBE2T has its expression controlled by INS [PMID 28628672].
UBE2T is affected by 17beta-estradiol [PMID 16474171, 19167446, 23019147, 32622090]; 2,3,7,8-tetrachlorodibenzodioxine [PMID 22574217]; 2-methylcholine [PMID 21179406]; 2-palmitoylglycerol [PMID 37199045]; 3-isobutyl-1-methyl-7H-xanthine [PMID 28628672]; 4,4'-sulfonyldiphenol [PMID 28628672]; 5-fluorouracil [PMID 16557594]; Copper [PMID 20971185]; Dasatinib [PMID 20579391]; Enterolactone [PMID 19167446]; N(alpha)-methyl-L-tryptophan [PMID 31054353]; Resveratrol [PMID 19167446]; acrylamide [PMID 32763439]; aflatoxin B1 [PMID 20106945, 23630614, 25378103, 27153756]; all-trans-retinoic acid [PMID 33167477]; azathioprine [PMID 22623647]; benzo[a]pyrene [PMID 20064835, 20713471, 32234424]; benzo[a]pyrene diol epoxide I [PMID 20382639]; bis(2-chloroethyl) sulfide [PMID 25102026]; bisphenol A [PMID 16474171, 21786754, 25181051, 29275510, 30816183, 30903817 and 2 more]; bisphenol F [PMID 28628672]; calcitriol [PMID 21592394]; carbamazepine [PMID 25979313]; cisplatin [PMID 27392435, 27594783]; cobalt dichloride [PMID 19320972].
UBE2T is affected by copper(II) oxide [PMID 22077320]; copper(II) sulfate [PMID 19549813]; coumestrol [PMID 19167446]; cyclosporin A [PMID 20106945, 21632981, 25562108]; dexamethasone [PMID 28628672]; dicrotophos [PMID 28302478]; dioxygen [PMID 26516004]; doxorubicin [PMID 29803840]; genistein [PMID 16474171]; indometacin [PMID 28628672]; ivermectin [PMID 32959892]; lucanthone [PMID 21148553]; nickel atom [PMID 25583101]; palbociclib [PMID 22869556]; paracetamol [PMID 22230336, 33387578]; perfluorononanoic acid [PMID 32588087]; polychlorobiphenyl [PMID 16474171]; ribonucleotide; rotenone [PMID 33512557]; silicon dioxide [PMID 23806026]; sodium arsenite [PMID 29301061, 29361514, 34032870]; sunitinib [PMID 31533062]; testosterone [PMID 21592394, 33359661]; thapsigargin [PMID 22378314]; tunicamycin [PMID 22378314].
UBE2T is affected by urethane [PMID 28818685]; valproic acid [PMID 25064622, 25979313, 29154799].